MNXR158838: HMR 6850

Reaction: adenosine 3',5'-bisphosphate (MNXM1103458) + (2R)-2-amino-3-{4-[3-iodo-4-(sulfooxy)phenoxy]phenyl}propanoic acid (MNXM150752) = 3'-phosphoadenylyl sulfate (MNXM1104555) + 3'-monoiodo-L-thyronine (MNXM731517)
Mass and charge balanced.

The same reaction in each source database:
- BiGG HMR_6850 (HMR 6850): H+ + Adenosine 3',5'-bisphosphate + 3'-monoiodo-L-thyronine 4'-O-sulfate = 3'-Phosphoadenylyl sulfate + 3'-monoiodo-L-thyronine
- VMH HMR_6850: Phosphoadenosine phosphosulfate + 3-monoiodo-L-thyronine => h + adenosine 3,5-bismonophosphate(4-) + 3-monoiodo-L-thyronine 4-O-sulfate
